ADS1, delta-9 acyl-lipid desaturase 1 (Arabidopsis thaliana)
============================================================

Lipid-related gene in the LIPID MAPS Proteome Database (LMP010119). Gene ID 837117. UniProt O65797.

Synonyms: DELTA 9 DESATURASE; delta 9 desaturase 1; T21E18.13; T21E18_13
Alternate names: delta-9 acyl-lipid desaturase 1
EC Number: 1.14.19.-
Summary: homologous to delta 9 acyl-lipid desaturases of cyanobacteria and acyl-CoA desaturases of yeast and mammals. expression down-regulated by cold temperature.
Cofactor: Name=Fe cation; Xref=ChEBI:CHEBI:24875; Evidence={ECO:0000250};
Function: Involved in delta-9 desaturation of fatty acids. {ECO:0000269 PubMed:15240892, ECO:0000269 PubMed:17156034, ECO:0000269 PubMed:9559566}.
Induction: Down-regulated by cold. {ECO:0000269 PubMed:9559566}.
Pathway: Lipid metabolism; polyunsaturated fatty acid biosynthesis.
Similarity: Belongs to the fatty acid desaturase family. {ECO:0000305}.
Subcellular Location: Endoplasmic reticulum membrane {ECO:0000250}; Multi-pass membrane protein {ECO:0000250}.
Tissue Specificity: Strongly expressed in inflorescence meristems, leaves, and flowers, and weakly in roots and seedpods. {ECO:0000269 PubMed:9559566}.
KEGG pathways: Biosynthesis of unsaturated fatty acids; Fatty acid metabolism
BioCyc pathways: glycolipid desaturation
GO function: oxidoreductase activity, acting on paired donors, with oxidation of a pair of donors resulting in the reduction of molecular oxygen to two molecules of water (IEA)
GO process: unsaturated fatty acid biosynthetic process (IEA); very long-chain fatty acid biosynthetic process (IMP)
GO component: endoplasmic reticulum membrane (IDA); integral component of membrane (IEA)
Domains: Fatty acid desaturase, type 1; Fatty acid desaturase, type 1, core